# Stenbolone
KEGG compound C14490
Also called: 17beta-Hydroxy-2-methyl-5alpha-androst-1-en-3-one

Properties:
* Formula: C20H30O2
* Exact mass: 302.2246
* Mol weight: 302.45

Classification:
* Lipids > ST  Sterol lipids > ST02 Steroids > ST0202 C19 steroids (androgens) and derivatives

Cross-references:
* CAS: 5197-58-0
* PubChem: 17395490
* ChEBI: 34980
* LIPIDMAPS: LMST02020044
* J-GLOBAL: J13.511I
